MNXR123496: alpha-meroacyl-AMP transferase

Reaction: a 3-oxo-C78-alpha-mycolate-[pks13] (MNXM10088) + CO2 (MNXM13) + CoA (MNXM727276) + AMP (MNXM728294) = C52-alpha-meroacyl-adenylate (MNXM11195) + polyketide synthase PKS13 (MNXM145874) + 2-carboxyhexacosanoyl-CoA (MNXM5459)
Not balanced or not checked.
EC numbers: 2.3.1

The same reaction in each source database:
- MetaCyc RXN1G-181 (alpha-meroacyl-AMP transferase): C52-alpha-meroacyl-adenylate + 2-carboxycerotoyl-CoA + polyketide synthase PKS13 => a 3-oxo-C78-alpha-mycolate-[pks13] + AMP + coenzyme A + CO2
